Category: RIPK
Organism: Homo sapiens
Source: kinase.com, family

Members (5):
- ANKK1, RIPK1, RIPK2, RIPK3, RIPK4